MOB2: pathway-derived functional interactions
Reactome functional interaction network. Organism: Homo sapiens.

MOB2 is acted on by [expression control] ESR1.